Phosphopentomutase (gene DEOB, UniProt Q18B86, HMDBP12277); also called Phosphodeoxyribomutase

Organism: Clostridioides difficile 630
EC: 5.4.2.7
Specific function: Phosphotransfer between the C1 and C5 carbon atoms of pentose.
Domains: Metalloenzyme (PF01676)

Pathways
5-phospho-alpha-D-ribose 1-diphosphate biosynthesis; pentose phosphate pathway; Purine metabolism (map00230)

Associated metabolites
2-Deoxy-D-ribose

Gene Ontology
Biological process: deoxyribonucleotide catabolic process; 5-phosphoribose 1-diphosphate biosynthetic process; cellular metabolic compound salvage
Cellular component: cytoplasm
Molecular function: magnesium ion binding; manganese ion binding; phosphopentomutase activity

References
PMID 16804543